# PaaR - Rhizobiales

Organism: Rhizobiales
Source: RegPrecise 3
Regulator type: Transcription factor
Regulation mode: repressor
Genomes: Rhizobium sp. NGR234 (13 genes); Xanthobacter autotrophicus Py2 (19 genes); Rhodopseudomonas palustris CGA009 (15 genes)
Most common sites: ATTAACCGATCGATCGGTTAAT, ATTGACTGACCGGTCGGTTTAT, TCTGACCGATCGGTCGGTTAAT, ATAAACCGACCGGTCAGTCAAT, ATTGACCGACCGGATGGTCAAT, ATTGATCGACCAGACGGACAAT

Regulated gene orthologs, most conserved first:
- paaY (thioesterase superfamily protein): 3 of 3 genomes (NGR_c26100, Xaut_0902, RPA1724)
- paaK (Phenylacetate-coenzyme A ligase (EC 6.2.1.30)): 3 of 3 genomes (NGR_c26110, Xaut_0901, RPA1723)
- paaR (Transcriptional regulator of phenylacetic acid degradation, TetR family): 3 of 3 genomes (NGR_c26120, Xaut_0894, RPA3769)
- paaA (Phenylacetate-CoA oxygenase, PaaA subunit): 3 of 3 genomes (NGR_c26190, Xaut_0896, RPA3768)
- paaB (Phenylacetate-CoA oxygenase, PaaB subunit): 3 of 3 genomes (NGR_c26180, Xaut_0897, RPA3767)
- paaC (Phenylacetate-CoA oxygenase, PaaC subunit): 3 of 3 genomes (NGR_c26170, Xaut_0898, RPA3766)
- paaD (Phenylacetate-CoA oxygenase, PaaD subunit): 3 of 3 genomes (NGR_c26160, Xaut_0899, RPA3765)
- paaE (Probable phenylacetic acid degradation NADH oxidoreductase paaE (EC 1.-.-.-)): 3 of 3 genomes (NGR_c26150, Xaut_0900, RPA3764)
- paaZ (Aldehyde dehydrogenase (EC 1.2.1.3), PaaZ): 3 of 3 genomes (NGR_c26130, Xaut_0904, RPA1725)
- paaF (Enoyl-CoA hydratase (EC 4.2.1.17)): 2 of 3 genomes (NGR_c26090, Xaut_0903)
- livK (Putative branched-chain amino acid ABC transporter, substrate-binding component): 2 of 3 genomes (Xaut_0893, RPA4019)
- livH (Putative branched-chain amino acid ABC transporter, permease component): 2 of 3 genomes (Xaut_0892, RPA4020)
- livF (Putative branched-chain amino acid ABC transporter, permease component 2): 2 of 3 genomes (Xaut_0891, RPA4021)
- livM1 (utative branched-chain amino acid ABC transporter, ATPase component 1): 2 of 3 genomes (Xaut_0890, RPA4022)
- livM2 (utative branched-chain amino acid ABC transporter, ATPase component 2): 2 of 3 genomes (Xaut_0889, RPA4023)
- blr2890 (putative beta-ketoadipyl CoA thiolase): 1 of 3 genomes (NGR_c26200)
- paaG (Enoyl-CoA hydratase (EC 4.2.1.17)): 1 of 3 genomes (NGR_c26080)
- paaX (Phenylacetic acid degradation operon negative regulatory protein PaaX): 1 of 3 genomes (Xaut_0895)
- paaJ (Beta-ketoadipyl CoA thiolase (EC 2.3.1.-)): 1 of 3 genomes (Xaut_0905)
- fadB (3-hydroxyacyl-CoA dehydrogenase NAD-binding): 1 of 3 genomes (Xaut_0906)
- blr2898 (putative zinc binding dehydrogenase): 1 of 3 genomes (RPA1726)

Biological process: Phenylacetic acid degradation
Effector: Phenylacetyl-CoA
Regulator family: TetR
